lead chloride
Anadara trapezia, Comparative Toxicogenomics Database, MeSH C029891

Effects on cell and tissue processes:
- lead chloride results in increased cellular response to lead ion, in Gills (PMID 22466358)
- lead chloride results in increased cellular response to lead ion, in Hepatopancreas (PMID 22466358)
- lead chloride affects glutathione metabolic process, in Gills (PMID 22466358)
- [lead chloride affects glutathione metabolic process] which results in increased abundance of Glutathione Disulfide, in Gills (PMID 22466358)
- lead chloride results in increased lipid oxidation, in Gills (PMID 22466358)
- [lead chloride results in increased lipid oxidation] which results in increased abundance of Malondialdehyde, in Gills (PMID 22466358)
- lead chloride results in increased mitochondrial electron transport, cytochrome c to oxygen, in Gills (PMID 22466358)
- lead chloride results in decreased negative regulation of lysosomal membrane permeability, in Hepatopancreas (PMID 22466358)
- lead chloride results in decreased positive regulation of glutathione peroxidase activity, in Gills (PMID 22466358)
